Candidate Homo sapiens genes, from OCR of the figure and alias matching: PAH, PATE1, SERPIND1, SPINK1, FANCL, ADM2

Caption: Expression data mapped onto gene network generated using Cytoscape (). Protein-coding genes (circular nodes) were linked to their associated KEGG pathway (square nodes), and colored based on their Log2FC (fold change) under microoxic compared with control conditions, according to the gradational color bar shown in the top panel. (A) KEGG pathways relevant to our results. The blue rectangle in (A) marks the part of the network that is enlarged in (B), showing PSI, PSII, soluble electron carriers, and ATP synthase complexes.
Paper: The Complex Transcriptional Response of Acaryochloris marina to Different Oxygen Levels. Miguel A. Hernández-Prieto, et al. G3 (Bethesda). 2017 Feb;7(2):517-532. PMC5295598, Figure 4
Pathway figure: Expression data mapped onto gene network generated using Cytoscape ()
